Regulon: GcvA regulon
Organism: Shewanella oneidensis MR-1
Source: RegPrecise 3
Regulator type: Transcription factor
Regulation mode: activator (repressor)
Size: 11 genes in 7 operons
Method: comparative genomics reconstruction; positions are relative to the first gene's start codon
Biological process: Glycine metabolism
Effector: Glycine
Regulator family: LysR
Regulator locus tag: SO_1533
Regulog: GcvA - Shewanellaceae

Regulated operons:
Operon SO3987
  Site: ATTAGTATAACTAAT at -109 (score 5.6)
  SO3987 (SO_3987): hypothetical protein
Operon SO3342
  Site: ATTATATATTCTAAT at -99 (score 5.1)
  SO3342 (SO_3342): putative membrane protein
Operon SO2753
  Site: ATTAGCTAAACTAAT at -256 (score 5.2)
  SO2753 (SO_2753): Prolyl endopeptidase (EC 3.4.21.26)
Operon sdaA
  Site: ATCAAAAAAACTAAT at -199 (score 4.4)
  sdaA (SO_2248): L-serine dehydratase 1 (EC 4.3.1.17)
Operon gcvT-gcvH-gcvP
  Site: ATGAGAAAATCTAAT at -296 (score 5.5)
  gcvT (SO_0779): Aminomethyltransferase (glycine cleavage system T protein) (EC 2.1.2.10)
  gcvH (SO_0780): Glycine cleavage system H protein
  gcvP (SO_0781): Glycine dehydrogenase [decarboxylating] (glycine cleavage system P protein) (EC 1.4.4.2)
Operon gcvA-SO1534
  Site: ATTAGAAAAACTAAT at -38 (score 5.6)
  gcvA (SO_1533): Glycine cleavage system transcriptional activator GcvA
  SO1534 (SO_1534): Predicted hydrolase of the alpha/beta-hydrolase fold
Operon kbl-tdh
  Site: ATTAGTTTTTATAAT at -148 (score 5)
  kbl (SO_4674): 2-amino-3-ketobutyrate coenzyme A ligase (EC 2.3.1.29)
  tdh (SO_4673): L-threonine 3-dehydrogenase (EC 1.1.1.103)
